A human disease entry

Genes:
  FHL1 (four and a half LIM domains 1)

Pathways:
  Cytoskeleton in muscle cells (hsa04820)

Networks:
  Cytoskeleton in muscle cells (nt06539)

Name of this disease: X-linked myopathy with postural muscle atrophy
KEGG disease H00697
Category: Nervous system disease; Musculoskeletal disease

X-linked myopathy with postural muscle atrophy (XMPMA) is characterized by the combined presentation of weakness and atrophy of postural muscles (scapuloperoneal weakness and bent spine) with a pseudoathletic phenotype where alternative muscle groups are hypertrophic. Linkage studies and haplotype analysis followed by direct gene sequencing have identified five mutations in the FHL1 gene in patients with XMPMA.

Classification:
  Human diseases in ICD-11 classification > 08 Diseases of the nervous system > Diseases of neuromuscular junction or muscle > Primary disorders of muscles > 8C70  Muscular dystrophy
  Pathway-based classification of diseases > Cellular process > nt06539  Cytoskeleton in muscle cells

Cross-references:
  ICD-11: 8C70.Y
  MeSH: D000083143
  OMIM: 300696

References:
  Cowling BS et al. Four and a half LIM protein 1 gene mutations cause four distinct human myopathies: a comprehensive review of the clinical, histological and pathological features. Neuromuscul Disord 21:237-51 (2011) doi:10.1016/j.nmd.2011.01.001
  Shathasivam T et al. Genes, proteins and complexes: the multifaceted nature of FHL family proteins in diverse tissues. J Cell Mol Med 14:2702-20 (2010) doi:10.1111/j.1582-4934.2010.01176.x
